quinocetone
Homo sapiens, Comparative Toxicogenomics Database, MeSH C502851

Quinocetone results in increased expression of mRNA:
- ABCA1, ABCG1, ACSL6, ACSS2, ACTG2, ACVRL1, ADAM19, ADAMTS3, ADGRL3, ADGRV1, ALDOC, AQP11, ARHGAP26, ASPA, ATP2B4, AVIL, BCL2, BMP2, CA4, CACNA2D1, CAPN6, CCK, CDH1, CDH11, CDHR1, CDON, CETN2, CSGALNACT1, CYP17A1, CYP21A2, DCLK1, DHCR7, DHRS2, DNAH12, DPP10, DYNC2H1, ECM2, EDNRA, ELOVL3, ENOX1, ERG28, ESR1, FADS2, FASN, FBLN5, FBN1, FBN2, FDPS, FGD3, FGGY, FHOD3, GALNT13, GNRHR, HDGF, HMGCR, HMGCS1, HSD11B2, HSD17B7, HSPG2, IDO1, IL1RAP, INSIG1, INSM1, ITGA1, ITGA9, IVD, KCNH5, KCNIP4, KLF8, LAMA2, LAMC3, LRP1, LRRK2, LSS, LY75, MAN1C1, MAP2K6, MATN3, MCF2, MEGF10, MOXD1, MSMO1, MVD, MVK, NDP, NFASC, NOSTRIN, NR1H4, NR6A1, PAK5, PCDH11Y, PCLO, PDE11A, PDE2A, PDZD2, PDZK1, PEG3, PGR, PLA2G1B, PLCH2, PLP1, PPP1R9A, PRL, PRSS35, PTGER2, PTGS1, RELN, RIMS3, ROR1, RYR3, SCD, SCN2B, SDK2, SEMA7A, SLC22A11, SLC22A15, SOX13, SREBF1, ST6GALNAC3, STAC2, STXBP5L, SULF2, TMPRSS9, TTN, TXNDC16, VCAN, WNK2, ZNF423 (PMID 27046791)
- HMOX1, NFE2L2, NOS2, RELA (PMID 27375190)
- CTNNB1 (PMID 28343033)

Quinocetone results in decreased expression of mRNA:
- AKR1B10, AKR1B15, AKR1C1, ASNS, ATF3, BDNF, BIN1, BMF, CABLES1, CBR3, CCN1, CFH, CYP19A1, CYP1B1, DDIT3, EID3, ENO2, FOXQ1, FTL, FZD10, G6PD, GADD45A, GPAT3, GRM8, GSR, HMOX1, HSPA6, HSPB7, ITGA11, KCNE4, LBH, NQO1, NR0B1, NR4A2, NUPR1, OSGIN1, PFKP, PHF1, PIM1, PSMC5, RASA3, RUNX1, SLC3A2, SLC43A1, SLC48A1, SLC6A6, SLC7A14, SLC7A5, SPP1, SPRY4, SRXN1, TAC1, THBD, TIPARP, TNFRSF12A, TNFSF9, TRIB1, TRIM54, TUBA4A, TXNRD1, USP5, VDR (PMID 27046791)

Quinocetone results in increased expression of protein:
- ACTB, ALDH1A1, ALDH2, ALDOA, ARHGDIA, ATP5F1A, CALB1, CBX3, CFL2, CRKL, ECH1, EIF4H, FUBP1, G6PD, LYPLA1, MYL6, NFE2L2, NIT2, PDCD5, PDIA3, PGLS, PPIA, PRDX2, PSME3, RACK1, RPSA, RUVBL2, SKP1, TCP1, TPI1, TRMT112, TXN (PMID 27046791)
- MAP1LC3B, TSC2 (PMID 27098396)
- BAX (PMID 26446980)
- VDAC1 (PMID 28343033)

Quinocetone results in decreased expression of protein:
- ACP1, ACTB, ALDH2, CAPZA1, CAPZB, CBX3, CFL2, CRKL, ECH1, EIF4H, EIF5A, FABP3, G6PD, KEAP1, NME1, PDCD5, PFDN1, PPIA, SH3BGRL, SNAP29, STMN1, TPI1, TRMT112 (PMID 27046791)
- CTNNB1, WNT1 (PMID 28343033)
- MTOR, SQSTM1 (PMID 27098396)
- BCL2 (PMID 26446980)

Quinocetone results in increased activity of protein:
- CASP3, CASP9, HMOX1, NOS2 (PMID 27375190)
- BECN1 (PMID 27098396)

Quinocetone results in increased phosphorylation of protein:
- AKT1, MAPK1, MAPK14, RPS6KB1 (PMID 26446980)

Quinocetone metabolite affects the expression of mRNA:
- CREB1, CYP11B1, NR4A1, NR5A1 (PMID 26802905)

Quinocetone metabolite results in decreased expression of mRNA:
- ATF1, CYP11B2, NR4A2 (PMID 26802905)

Quinocetone results in increased cleavage of protein:
- CASP3, CASP8, CASP9 (PMID 26446980)

Quinocetone results in decreased phosphorylation of protein:
- AKT1, RPS6KB1 (PMID 27098396)

Quinocetone results in decreased activity of protein:
- CAT (PMID 27375190)
- SOD1 (PMID 25996037)

Quinocetone metabolite affects the expression of protein:
- CYP11B1, CYP11B2 (PMID 26802905)

Quinocetone results in increased expression of protein modified form:
- PARP1 (PMID 28343033)

Interactions in context:
- 2-(4-morpholinyl)-8-phenyl-4H-1-benzopyran-4-one promotes the reaction [quinocetone results in decreased phosphorylation of AKT1 protein] (PMID 27098396)
- ML 7 results in decreased susceptibility to [quinocetone results in increased phosphorylation of AKT1 protein] (PMID 26446980)
- Proanthocyanidins inhibits the reaction [quinocetone metabolite results in decreased expression of ATF1 mRNA] (PMID 26802905)
- [ML 7 co-treated with quinocetone] results in increased expression of BAX protein (PMID 26446980)
- ML 7 results in increased susceptibility to [quinocetone results in increased expression of BAX protein] (PMID 26446980)
- [ML 7 co-treated with quinocetone] results in decreased expression of BCL2 protein (PMID 26446980)
- ML 7 results in increased susceptibility to [quinocetone results in decreased expression of BCL2 protein] (PMID 26446980)
- 4,4'-Diisothiocyanostilbene-2,2'-Disulfonic Acid inhibits the reaction [quinocetone results in increased cleavage of CASP3 protein] (PMID 28343033)
- Curcumin inhibits the reaction [quinocetone results in increased activity of CASP3 protein] (PMID 27375190)
- Lithium Chloride inhibits the reaction [quinocetone results in increased cleavage of CASP3 protein] (PMID 28343033)
- [ML 7 co-treated with quinocetone] results in increased cleavage of CASP3 protein (PMID 26446980)
- zinc protoporphyrin inhibits the reaction [Curcumin inhibits the reaction [quinocetone results in increased activity of CASP3 protein]] (PMID 27375190)
- zinc protoporphyrin promotes the reaction [quinocetone results in increased activity of CASP3 protein] (PMID 27375190)
- [ML 7 co-treated with quinocetone] results in increased cleavage of CASP8 protein (PMID 26446980)
- ML 7 results in increased susceptibility to [quinocetone results in increased cleavage of CASP8 protein] (PMID 26446980)
- 4,4'-Diisothiocyanostilbene-2,2'-Disulfonic Acid inhibits the reaction [quinocetone results in increased cleavage of CASP9 protein] (PMID 28343033)
- Curcumin inhibits the reaction [quinocetone results in increased activity of CASP9 protein] (PMID 27375190)
- Lithium Chloride inhibits the reaction [quinocetone results in increased cleavage of CASP9 protein] (PMID 28343033)
- [ML 7 co-treated with quinocetone] results in increased cleavage of CASP9 protein (PMID 26446980)
- ML 7 results in increased susceptibility to [quinocetone results in increased cleavage of CASP9 protein] (PMID 26446980)
- zinc protoporphyrin inhibits the reaction [Curcumin inhibits the reaction [quinocetone results in increased activity of CASP9 protein]] (PMID 27375190)
- zinc protoporphyrin promotes the reaction [quinocetone results in increased activity of CASP9 protein] (PMID 27375190)
- Curcumin inhibits the reaction [quinocetone results in decreased activity of CAT protein] (PMID 27375190)
- Proanthocyanidins inhibits the reaction [quinocetone metabolite affects the expression of CREB1 mRNA] (PMID 26802905)
- Acetylcysteine inhibits the reaction [quinocetone results in decreased expression of CTNNB1 protein] (PMID 28343033)
- benzyloxycarbonylleucyl-leucyl-leucine aldehyde inhibits the reaction [quinocetone results in decreased expression of CTNNB1 protein] (PMID 28343033)
- Lithium Chloride inhibits the reaction [quinocetone results in decreased expression of CTNNB1 protein] (PMID 28343033)
- Proanthocyanidins affects the reaction [quinocetone metabolite affects the expression of CYP11B1 mRNA] (PMID 26802905)
- Proanthocyanidins affects the reaction [quinocetone metabolite affects the expression of CYP11B1 protein] (PMID 26802905)
- Proanthocyanidins affects the reaction [quinocetone metabolite affects the expression of CYP11B2 protein] (PMID 26802905)
- Proanthocyanidins inhibits the reaction [quinocetone metabolite results in decreased expression of CYP11B2 mRNA] (PMID 26802905)
- Lithium Chloride promotes the reaction [quinocetone affects the phosphorylation of and results in decreased activity of GSK3B protein] (PMID 28343033)
- quinocetone affects the phosphorylation of and results in decreased activity of GSK3B protein (PMID 28343033)
- Curcumin promotes the reaction [quinocetone results in increased activity of HMOX1 protein] (PMID 27375190)
- Curcumin promotes the reaction [quinocetone results in increased expression of HMOX1 mRNA] (PMID 27375190)
- [ML 7 co-treated with quinocetone] results in increased phosphorylation of MAPK1 protein (PMID 26446980)
- ML 7 results in increased susceptibility to [quinocetone results in increased phosphorylation of MAPK1 protein] (PMID 26446980)
- [ML 7 co-treated with quinocetone] results in increased phosphorylation of MAPK14 protein (PMID 26446980)
- ML 7 results in increased susceptibility to [quinocetone results in increased phosphorylation of MAPK14 protein] (PMID 26446980)
- [ML 7 co-treated with quinocetone] results in increased phosphorylation of MAPK8 protein (PMID 26446980)
- Curcumin promotes the reaction [quinocetone results in increased expression of NFE2L2 mRNA] (PMID 27375190)
- Curcumin inhibits the reaction [quinocetone results in increased activity of NOS2 protein] (PMID 27375190)
- Curcumin inhibits the reaction [quinocetone results in increased expression of NOS2 mRNA] (PMID 27375190)
- Proanthocyanidins inhibits the reaction [quinocetone metabolite affects the expression of NR4A1 mRNA] (PMID 26802905)
- Proanthocyanidins inhibits the reaction [quinocetone metabolite results in decreased expression of NR4A2 mRNA] (PMID 26802905)
- Proanthocyanidins inhibits the reaction [quinocetone metabolite affects the expression of NR5A1 mRNA] (PMID 26802905)
- 4,4'-Diisothiocyanostilbene-2,2'-Disulfonic Acid inhibits the reaction [quinocetone results in increased expression of PARP1 protein modified form] (PMID 28343033)
- Lithium Chloride inhibits the reaction [quinocetone results in increased expression of PARP1 protein modified form] (PMID 28343033)
- Curcumin inhibits the reaction [quinocetone results in increased expression of RELA mRNA] (PMID 27375190)
- zinc protoporphyrin inhibits the reaction [Curcumin inhibits the reaction [quinocetone results in increased expression of RELA mRNA]] (PMID 27375190)
- zinc protoporphyrin promotes the reaction [quinocetone results in increased expression of RELA mRNA] (PMID 27375190)
- 2-(4-morpholinyl)-8-phenyl-4H-1-benzopyran-4-one promotes the reaction [quinocetone results in decreased phosphorylation of RPS6KB1 protein] (PMID 27098396)
- ML 7 results in decreased susceptibility to [quinocetone results in increased phosphorylation of RPS6KB1 protein] (PMID 26446980)
- Curcumin inhibits the reaction [quinocetone results in decreased activity of SOD1 protein] (PMID 25996037)
- 4,4'-Diisothiocyanostilbene-2,2'-Disulfonic Acid inhibits the reaction [quinocetone promotes the reaction [VDAC1 protein binds to VDAC1 protein]] (PMID 28343033)
- Acetylcysteine inhibits the reaction [quinocetone promotes the reaction [VDAC1 protein binds to VDAC1 protein]] (PMID 28343033)
- Acetylcysteine inhibits the reaction [quinocetone results in increased expression of VDAC1 protein] (PMID 28343033)
- quinocetone promotes the reaction [VDAC1 protein binds to VDAC1 protein] (PMID 28343033)
- 4,4'-Diisothiocyanostilbene-2,2'-Disulfonic Acid inhibits the reaction [quinocetone promotes the reaction [VDAC2 protein binds to VDAC2 protein]] (PMID 29229420)
- Acetylcysteine inhibits the reaction [quinocetone promotes the reaction [VDAC2 protein binds to VDAC2 protein]] (PMID 29229420)
- benzyloxycarbonyl-valyl-alanyl-aspartic acid analog inhibits the reaction [quinocetone promotes the reaction [VDAC2 protein binds to VDAC2 protein]] (PMID 29229420)
- quinocetone promotes the reaction [VDAC2 protein binds to VDAC2 protein] (PMID 29229420)
- [quinocetone promotes the reaction [VDAC2 protein binds to VDAC2 protein]] which affects the localization of VDAC2 (PMID 29229420)
- Acetylcysteine inhibits the reaction [quinocetone results in decreased expression of WNT1 protein] (PMID 28343033)
- Lithium Chloride inhibits the reaction [quinocetone results in decreased expression of WNT1 protein] (PMID 28343033)

Effects on cell and tissue processes:
- Proanthocyanidins inhibits the reaction [quinocetone metabolite results in decreased aldosterone biosynthetic process], in Adrenal Cortex, Cell Line, Tumor (PMID 26802905)
- quinocetone metabolite results in decreased aldosterone biosynthetic process, in Adrenal Cortex, Cell Line, Tumor (PMID 26802905)
- quinocetone results in decreased aldosterone biosynthetic process, in Adrenal Cortex, Cell Line, Tumor (PMID 27046791)
- Curcumin inhibits the reaction [quinocetone results in decreased antioxidant activity], in Hepatocytes (PMID 25996037)
- Curcumin inhibits the reaction [[quinocetone results in decreased antioxidant activity] which results in decreased abundance of Glutathione], in Hepatocytes (PMID 25996037)
- quinocetone results in decreased antioxidant activity, in Hepatocytes (PMID 25996037)
- [quinocetone results in decreased antioxidant activity] which results in decreased abundance of Glutathione, in Hepatocytes (PMID 25996037)
- Curcumin inhibits the reaction [quinocetone results in increased apoptotic process], in Hepatocytes, Cell Line, Transformed (PMID 27375190)
- quinocetone results in increased apoptotic process, in Hepatocytes, Cell Line, Transformed (PMID 27375190)
- Acetylcysteine inhibits the reaction [quinocetone results in decreased canonical Wnt signaling pathway involved in negative regulation of apoptotic process], in Hep G2 Cells (PMID 28343033)
- quinocetone results in decreased canonical Wnt signaling pathway involved in negative regulation of apoptotic process, in Hep G2 Cells (PMID 28343033)
- 4,4'-Diisothiocyanostilbene-2,2'-Disulfonic Acid inhibits the reaction [quinocetone results in increased cell death], in Hep G2 Cells (PMID 29229420)
- Acetylcysteine inhibits the reaction [quinocetone results in increased cell death], in Hep G2 Cells (PMID 29229420)
- benzyloxycarbonyl-valyl-alanyl-aspartic acid analog inhibits the reaction [quinocetone results in increased cell death], in Hep G2 Cells (PMID 29229420)
- Curcumin inhibits the reaction [quinocetone results in increased cell death], in Hepatocytes, Cell Line, Transformed (PMID 27375190)
- quinocetone results in increased cell death, in Adrenal Cortex, Cell Line, Tumor (PMID 27046791)
- quinocetone results in increased cell death, in Hepatocytes, Cell Line, Transformed (PMID 27375190)
- quinocetone results in increased cell death, in Hep G2 Cells (PMID 29229420)
- zinc protoporphyrin inhibits the reaction [Curcumin inhibits the reaction [quinocetone results in increased cell death]], in Hepatocytes, Cell Line, Transformed (PMID 27375190)
- Curcumin inhibits the reaction [quinocetone results in decreased cell population proliferation], in Hepatocytes, Cell Line, Transformed (PMID 27375190)
- quinocetone metabolite results in decreased cell population proliferation, in Adrenal Cortex, Cell Line, Tumor (PMID 26802905)
- quinocetone results in decreased cell population proliferation, in Hepatocytes, Cell Line, Transformed (PMID 27375190)
- zinc protoporphyrin inhibits the reaction [Curcumin inhibits the reaction [quinocetone results in decreased cell population proliferation]], in Hepatocytes, Cell Line, Transformed (PMID 27375190)
- zinc protoporphyrin promotes the reaction [quinocetone results in decreased cell population proliferation], in Hepatocytes, Cell Line, Transformed (PMID 27375190)
- Curcumin inhibits the reaction [quinocetone results in increased detection of oxidative stress], in Hepatocytes, Cell Line, Transformed (PMID 27375190)
- quinocetone results in increased DNA synthesis involved in DNA repair, in Lymphocytes, Cells, Cultured (PMID 23774262)
- [quinocetone promotes the reaction [VDAC2 protein binds to VDAC2 protein]] which results in increased establishment of protein localization to mitochondrion, in Hep G2 Cells (PMID 29229420)
- [quinocetone results in increased protein complex oligomerization] which results in increased establishment of protein localization to mitochondrion, in Hep G2 Cells (PMID 29229420)
- [[quinocetone results in increased protein complex oligomerization] which results in increased establishment of protein localization to mitochondrion] which affects the localization of VDAC2 protein, in Hep G2 Cells (PMID 29229420)
- Curcumin inhibits the reaction [quinocetone results in decreased glutathione biosynthetic process], in Hepatocytes, Cell Line, Transformed (PMID 27375190)
- quinocetone results in decreased glutathione biosynthetic process, in Hepatocytes, Cell Line, Transformed (PMID 27375190)
- quinocetone metabolite results in decreased glutathione peroxidase activity, in Adrenal Cortex, Cell Line, Tumor (PMID 26802905)
- quinocetone results in decreased glutathione peroxidase activity, in Adrenal Cortex, Cell Line, Tumor (PMID 27046791)
- 4,4'-Diisothiocyanostilbene-2,2'-Disulfonic Acid inhibits the reaction [quinocetone results in increased intrinsic apoptotic signaling pathway in response to oxidative stress], in Hep G2 Cells (PMID 28343033)
- Lithium Chloride inhibits the reaction [quinocetone results in increased intrinsic apoptotic signaling pathway in response to oxidative stress], in Hep G2 Cells (PMID 28343033)
- quinocetone results in increased intrinsic apoptotic signaling pathway in response to oxidative stress, in Hep G2 Cells (PMID 28343033)
- Curcumin inhibits the reaction [quinocetone results in increased lipid catabolic process], in Hepatocytes, Cell Line, Transformed (PMID 27375190)
- Proanthocyanidins affects the reaction [quinocetone metabolite results in increased lipid catabolic process], in Adrenal Cortex, Cell Line, Tumor (PMID 26802905)
- quinocetone metabolite results in increased lipid catabolic process, in Adrenal Cortex, Cell Line, Tumor (PMID 26802905)
- quinocetone results in increased lipid catabolic process, in Adrenal Cortex, Cell Line, Tumor (PMID 27046791)
- quinocetone results in increased lipid catabolic process, in Hepatocytes, Cell Line, Transformed (PMID 27375190)
- quinocetone metabolite results in decreased membrane organization, in Adrenal Cortex, Cell Line, Tumor (PMID 26802905)
- Curcumin inhibits the reaction [quinocetone results in increased negative regulation of cell growth], in Hepatocytes (PMID 25996037)
- quinocetone results in increased negative regulation of cell growth, in Hep G2 Cells (PMID 27098396)
- quinocetone results in increased negative regulation of cell growth, in Hepatocytes (PMID 25996037)
- [ML 7 co-treated with quinocetone] results in increased negative regulation of cell population proliferation, in Hep G2 Cells (PMID 26446980)
- ML 7 results in increased susceptibility to [quinocetone results in increased negative regulation of cell population proliferation], in Hep G2 Cells (PMID 26446980)
- quinocetone results in increased negative regulation of cell population proliferation, in Hep G2 Cells (PMID 26446980)
- Curcumin inhibits the reaction [quinocetone results in increased negative regulation of glutathione biosynthetic process], in Hepatocytes (PMID 25996037)
- quinocetone results in increased negative regulation of glutathione biosynthetic process, in Hepatocytes (PMID 25996037)
- Curcumin inhibits the reaction [quinocetone results in increased nitric oxide biosynthetic process], in Hepatocytes, Cell Line, Transformed (PMID 27375190)
- quinocetone results in increased nitric oxide biosynthetic process, in Hepatocytes, Cell Line, Transformed (PMID 27375190)
- Curcumin inhibits the reaction [quinocetone results in increased positive regulation of apoptotic DNA fragmentation], in Hepatocytes (PMID 25996037)
- quinocetone results in increased positive regulation of apoptotic DNA fragmentation, in Hepatocytes (PMID 25996037)
- [ML 7 co-treated with quinocetone] results in increased positive regulation of apoptotic process, in Hep G2 Cells (PMID 26446980)
- ML 7 results in increased susceptibility to [quinocetone results in increased positive regulation of apoptotic process], in Hep G2 Cells (PMID 26446980)
- quinocetone results in increased positive regulation of apoptotic process, in Hep G2 Cells (PMID 26446980, 27098396)
- 2-(4-morpholinyl)-8-phenyl-4H-1-benzopyran-4-one promotes the reaction [quinocetone results in increased positive regulation of autophagy], in Hep G2 Cells (PMID 27098396)
- quinocetone results in increased positive regulation of autophagy, in Hep G2 Cells (PMID 27098396)
- 4,4'-Diisothiocyanostilbene-2,2'-Disulfonic Acid inhibits the reaction [quinocetone results in decreased positive regulation of mitochondrial membrane potential], in Hep G2 Cells (PMID 28343033)
- Acetylcysteine inhibits the reaction [quinocetone results in decreased positive regulation of mitochondrial membrane potential], in Hep G2 Cells (PMID 28343033)
- Lithium Chloride inhibits the reaction [quinocetone results in decreased positive regulation of mitochondrial membrane potential], in Hep G2 Cells (PMID 28343033)
- quinocetone results in decreased positive regulation of mitochondrial membrane potential, in Hep G2 Cells (PMID 28343033)
- Acetylcysteine inhibits the reaction [quinocetone results in increased positive regulation of reactive oxygen species biosynthetic process], in Hep G2 Cells (PMID 28343033)
- Curcumin inhibits the reaction [quinocetone results in increased positive regulation of reactive oxygen species biosynthetic process], in Hepatocytes (PMID 25996037)
- quinocetone results in increased positive regulation of reactive oxygen species biosynthetic process, in Hep G2 Cells (PMID 28343033)
- quinocetone results in increased positive regulation of reactive oxygen species biosynthetic process, in Hepatocytes (PMID 25996037)
- 4,4'-Diisothiocyanostilbene-2,2'-Disulfonic Acid inhibits the reaction [quinocetone results in increased positive regulation of release of cytochrome c from mitochondria], in Hep G2 Cells (PMID 28343033)
- quinocetone results in increased positive regulation of release of cytochrome c from mitochondria, in Hep G2 Cells (PMID 28343033)
- VDAC1 protein promotes the reaction [quinocetone results in increased positive regulation of release of cytochrome c from mitochondria], in Hep G2 Cells (PMID 28343033)
- Acetylcysteine inhibits the reaction [quinocetone results in increased protein complex oligomerization], in Hep G2 Cells (PMID 29229420)
- Acetylcysteine inhibits the reaction [[quinocetone results in increased protein complex oligomerization] promotes the reaction [VDAC2 protein binds to VDAC2 protein]], in Hep G2 Cells (PMID 29229420)
- benzyloxycarbonyl-valyl-alanyl-aspartic acid analog inhibits the reaction [quinocetone results in increased protein complex oligomerization], in Hep G2 Cells (PMID 29229420)
- benzyloxycarbonyl-valyl-alanyl-aspartic acid analog inhibits the reaction [[quinocetone results in increased protein complex oligomerization] promotes the reaction [VDAC2 protein binds to VDAC2 protein]], in Hep G2 Cells (PMID 29229420)
- quinocetone results in increased protein complex oligomerization, in Hep G2 Cells (PMID 29229420)
- [quinocetone results in increased protein complex oligomerization] promotes the reaction [VDAC2 protein binds to VDAC2 protein], in Hep G2 Cells (PMID 29229420)
- [quinocetone results in increased protein complex oligomerization] which affects the localization of VDAC2 protein, in Hep G2 Cells, Mitochondria (PMID 29229420)
- 4,4'-Diisothiocyanostilbene-2,2'-Disulfonic Acid inhibits the reaction [quinocetone promotes the reaction [[VDAC1 protein binds to VDAC1 protein] which results in increased protein homooligomerization]], in Hep G2 Cells (PMID 28343033)
- Acetylcysteine inhibits the reaction [quinocetone promotes the reaction [[VDAC1 protein binds to VDAC1 protein] which results in increased protein homooligomerization]], in Hep G2 Cells (PMID 28343033)
- quinocetone promotes the reaction [[VDAC1 protein binds to VDAC1 protein] which results in increased protein homooligomerization], in Hep G2 Cells (PMID 28343033)
- Curcumin inhibits the reaction [quinocetone results in increased reactive oxygen species biosynthetic process], in Hepatocytes, Cell Line, Transformed (PMID 27375190)
- quinocetone results in increased reactive oxygen species biosynthetic process, in Hepatocytes, Cell Line, Transformed (PMID 27375190)
- Curcumin inhibits the reaction [quinocetone affects regulation of mitochondrial membrane potential], in Hepatocytes, Cell Line, Transformed (PMID 27375190)
- quinocetone affects regulation of mitochondrial membrane potential, in Hepatocytes, Cell Line, Transformed (PMID 27375190)
- Curcumin inhibits the reaction [quinocetone results in decreased superoxide dismutase activity], in Hepatocytes, Cell Line, Transformed (PMID 27375190)
- quinocetone metabolite results in decreased superoxide dismutase activity, in Adrenal Cortex, Cell Line, Tumor (PMID 26802905)
- quinocetone results in decreased superoxide dismutase activity, in Hepatocytes, Cell Line, Transformed (PMID 27375190)
- quinocetone results in increased superoxide dismutase activity, in Adrenal Cortex, Cell Line, Tumor (PMID 27046791)
